Organism: Homo sapiens

Regulation collected from pathway and interaction resources:
- MYC (Myc proto-oncogene protein) activates [this gene product] [SPIKE; PMID 17093053]
- AR (Androgen receptor) regulates transcription of [this gene product] [HTRIdb; PMID 20610535]

Intercellular roles and location: intracellular

Target: PUS7
Identifier: Q96PZ0
Protein name: Pseudouridylate synthase 7 homolog